ZDB-PUB-200422-10
GO-CAM causal activity model. Organism: Danio rerio.

Activities:
1. activity of vhll [mutant phenotype: PMID 32284789]
   is causally upstream of or within DNA repair [genetic interaction: PMID 32284789]
2. activity of vhl [genetic interaction: PMID 32284789]
   is causally upstream of or within DNA repair [genetic interaction: PMID 32284789]
3. activity of brca2 [mutant phenotype: PMID 32284789]
   is causally upstream of or within negative regulation of apoptotic process [mutant phenotype: PMID 32284789]

Gene products: brca2, vhl, vhll